Organism: Homo sapiens
Source: UniProt tissue, tissue

Members (3):
1. CD63, CD68, GPNMB

Category: Tissue macrophages